Markov Model
Cost-effectiveness of a Multicomponent Intervention for Hypertension Control in Low-Income Settings in Argentina. Yichen Zhang, et al. JAMA Netw Open. 2021 Sep;4(9):e2122559. PMC8441594, F1

B, The square indicates the decision node, the point at which a treatment strategy is chosen; the letter M indicates the Markov node, with branches indicating the health states in transition within every 6 months; the green circles indicate the chance node, after which there is a probability of the occurrence of each event; and the orange triangle indicates the terminal node, the end of a pathway within a 6-month cycle.
